Engineering Chimeras by Fusing Plant Receptor-like Kinase EMS1 and BRI1 Reveals the Two Receptors’ Structural Specificity and Molecular Mechanisms
Engineering Chimeras by Fusing Plant Receptor-like Kinase EMS1 and BRI1 Reveals the Two Receptors’ Structural Specificity and Molecular Mechanisms. Qunwei Bai, et al. Int J Mol Sci. 2022 Feb;23(4):2155. PMC8876890, F7

A proposed model for the molecular mechanisms of EMS1 and BRI1 signaling and the origin and divergence of BR receptor. The left side of the model diagram shows the molecular mechanism of EMS1-TPD1 signaling. The ligand TPD1 binds to EMS1 and activates the complex composed of EMS1-SERKs. The intracellular domain of EMS1 interacts with the direct substrate BSKs to initiate the signal transduction pathway. The three tyrosine phosphorylation sites Y990, Y1085, and Y1090 shown in the kinase domain of EMS1 are involved in the regulation of kinase activity. The middle diagram represents the chimeric receptor signaling mechanism. When the LRR14-eJM region in EMS1 was replaced with that of BRI1, the EMS1 chimeric receptor gained the ability as a BR receptor The LRR14-eJM region includes at least three important motifs including LRR14, ID-LRR12, and eJM domain. The right side of the model diagram shows the molecular mechanism of BRI1-BRs signaling. The corresponding phosphorylation sites Y956, Y1052, and Y1057 in the kinase domain of BRI1 are involved in the regulation of kinase activity, but only Y1052 is an essential phosphorylation site for BRI1 function. Due to the stronger kinase activity of BRI1 than EMS1, BRI1 has a stronger signal output ability than EMS1. Our experiments revealed that the functional divergence of BRI1 and EMS1 exists in the receptor’s extracellular domain. Therefore, three important motifs in the LRR14-eJM region may be the key molecular components in the origin of the BR receptor.
